dTTP Biosynthesis in Helicobacter pylori 26695
Subsystem of iIT341, a genome-scale metabolic model of Helicobacter pylori 26695. It holds 3 reactions and 3 genes.

1. DUTP diphosphatase (DUTPDP), EC 3.6.1.-, 3.6.1.23, 3.6.1.9
   DUTP + H2O => DUMP + H+ + Diphosphate  (cytosol)
   Genes: dut [HP0865]
   Rhea 10251, 10249; KEGG R02100; MetaNetX MNXR97822

2. Uridylate kinase (dUMP) (URIDK2r), EC 2.7.4.13, 2.7.4.4, 2.7.4.9
   ATP + DUMP <=> ADP + DUDP  (cytosol)
   Genes: tmk [HP1474]
   Rhea 30658, 30655; KEGG R02098; MetaNetX MNXR105160

3. Nucleoside-diphosphate kinase (ATP:dTDP) (NDPK4), EC 2.7.4.6
   ATP + DTDP <=> ADP + DTTP  (cytosol)
   Genes: ndk [HP0198]
   Rhea 27682, 27684; KEGG R02093; MetaNetX MNXR101937

Genes: dut, ndk, tmk